An enzyme

This enzyme is Transferred to 1.14.14.136.
EC 1.14.13.91
Class: Oxidoreductases > Acting on paired donors, with incorporation or reduction of molecular oxygen > With NADH or NADPH as one donor, and incorporation of one atom of oxygen into the other donor

Comment
  Transferred entry: deoxysarpagine hydroxylase. Now EC 1.14.14.136, deoxysarpagine hydroxylase

History
  EC 1.14.13.91 created 2005, deleted 2018
